Ortholog: activin receptor type-1
KEGG ortholog K04675
Symbol: ACVR1, ALK2
EC: 2.7.11.30

## Pathways
- Cytokine-cytokine receptor interaction (map04060)
- Hormone signaling (map04081)
- TGF-beta signaling pathway (map04350)
- Signaling pathways regulating pluripotency of stem cells (map04550)
- map04900 (map04900)
- Fluid shear stress and atherosclerosis (map05418)

## Diseases
- Fibrodysplasia ossificans progressiva (H00430)

## Functional classification
- KEGG Orthology (KO) > Brite Hierarchies > Protein families: metabolism > Protein kinases
- Enzymes > 2. Transferases > 2.7  Transferring phosphorus-containing groups > 2.7.11  Protein-serine/threonine kinases > 2.7.11.30  receptor protein serine/threonine kinase
- Protein kinases > Receptor serine/threonine kinases (RSTK): TKL group > TGFBR1 family [OT]

## Genes in model organisms
- Homo sapiens (human): ACVR1
- Mus musculus (house mouse): Acvr1
- Drosophila melanogaster (fruit fly): sax
- Rattus norvegicus (rat): Acvr1
- Danio rerio (zebrafish): acvr1l

## Cross-references
- GO: 0016361

## References
- Matsuzaki K et al. A widely expressed transmembrane serine/threonine kinase that does not bind activin, inhibin, transforming growth factor beta, or bone morphogenic factor. J Biol Chem 268:12719-23 (1993) PMID:8389764
